MNXR156522: Lipopolysaccharide with a short O-antigenconsisting of 15 repeat unitsgroup O:44 export

Reaction: Extracellular lipopolysaccharide group O:44 with a short O antigen polysaccharide [side 1] = Extracellular lipopolysaccharide group O:44 with a short O antigen polysaccharide [side 2]
Mass and charge balanced. Transport between compartments.

The same reaction in each source database:
- BiGG EX_LPS44_ST_e (Lipopolysaccharide with a short O-antigenconsisting of 15 repeat unitsgroup O:44 export): Extracellular lipopolysaccharide group O:44 with a short O antigen polysaccharide [model boundary] = Extracellular lipopolysaccharide group O:44 with a short O antigen polysaccharide [extracellular]
- BiGG LPS44TST (Lipopolysaccharide with a short O-antigen consisting of 15 repeat units group O:44 lpt translocase via ATP binding cassette): Extracellular lipopolysaccharide group O:44 with a short O antigen polysaccharide [extracellular] = Extracellular lipopolysaccharide group O:44 with a short O antigen polysaccharide [periplasm]
